MIR1297 (microRNA 1297)
Signalling relations curated in SPIKE. Organism: Homo sapiens.

Downstream: MIR1297 inhibits (-) ABL2 by mrna stability [Colicelli 2010, PMID 20841568]